pralidoxime
organism not stated, Comparative Toxicogenomics Database, MeSH C028797

Pralidoxime binds to protein:
- ACHE (PMID 21438612)
